MNXR165325: guaiacyl-xylopyranosyl-glucopyranoside glucosyltransferase

Reaction: UDP + H(+) + guaiacol 2-O-beta-D-glucopyranosyl-(1 -> 2)-[O-beta-D-xylopyranosyl-(1 -> 6)]-O-beta-D-glucopyranoside = UDP-alpha-D-glucose + guaiacol O-beta-D-xylopyranosyl-(1->6)-O-beta-D-glucopyranoside
Mass and charge balanced.
Compounds:
- UDP (MNXM1102128; chebi:58223), C9H11N2O12P2, charge -3, SMILES O=C1C=CN([C@@H]2O[C@H](COP(=O)([O-])OP(=O)([O-])[O-])[C@@H](O)[C@H]2O)C(=O)N1
- H(+) (MNXM1; mnx:PROTON), H, charge 1, SMILES [H+]
- guaiacol 2-O-beta-D-glucopyranosyl-(1 -> 2)-[O-beta-D-xylopyranosyl-(1 -> 6)]-O-beta-D-glucopyranoside (MNXM526129; metacycM:CPD-19196), C24H36O16, charge 0, SMILES COC1=C(O[C@@H]2O[C@H](CO[C@@H]3OC[C@@H](O)[C@H](O)[C@H]3O)[C@@H](O)[C@H](O)[C@H]2O[C@@H]2O[C@H](CO)[C@@H](O)[C@H](O)[C@H]2O)C=CC=C1
- UDP-alpha-D-glucose (MNXM1364019; chebi:58885), C15H22N2O17P2, charge -2, SMILES O=C1C=CN([C@@H]2O[C@H](COP(=O)([O-])OP(=O)([O-])O[C@H]3O[C@H](CO)[C@@H](O)[C@H](O)[C@H]3O)[C@@H](O)[C@H]2O)C(=O)N1
- guaiacol O-beta-D-xylopyranosyl-(1->6)-O-beta-D-glucopyranoside (MNXM526132; metacycM:CPD-19216), C18H26O11, charge 0, SMILES COC1=C(O[C@@H]2O[C@H](CO[C@@H]3OC[C@@H](O)[C@H](O)[C@H]3O)[C@@H](O)[C@H](O)[C@H]2O)C=CC=C1
EC numbers: 2.4.1

The same reaction in each source database:
- MetaCyc RXN18C3-59 (guaiacyl-xylopyranosyl-glucopyranoside glucosyltransferase): UDP-alpha-D-glucose + guaiacol O-beta-D-xylopyranosyl-(1->6)-O-beta-D-glucopyranoside => guaiacol 2-O-beta-D-glucopyranosyl-(1 -> 2)-[O-beta-D-xylopyranosyl-(1 -> 6)]-O-beta-D-glucopyranoside + UDP + H+
